LAT1 binds with 4F2hc (SLC3A2), which are located on the plasma membrane
Review of the Correlation of LAT1 With Diseases: Mechanism and Treatment. Jingshun Zhang, et al. Front Chem. 2020;8:564809. PMC7606929, Figure 1

LAT1 binds with 4F2hc (SLC3A2), which are located on the plasma membrane. This complex is responsible for transporting amino acids, hormones, and some drugs. LAT1 regulates cell growth and metabolism through the mTOR and MYC pathway and participates in insulin signaling, immune response, and cell autophagy. LAT1 also plays an important role in tumor occurrence and development. BCH and JPH203 are the two main inhibitors of LAT1, which can inhibit the growth of tumor cells and has considerable application prospect in tumor treatment.
